# SOX18
Type: protein
Organism: Homo sapiens
Identifier: P35713
Protein name: Transcription factor SOX-18

Curated causal relations that act on it:
1. NFYA (Nuclear transcription factor Y subunit alpha) increases the expression of SOX18 by transcriptional regulation (indirect).
  Evidence (PMID 18496767; Homo sapiens, HeLa cell): co-transfection experiments revealed that over-expression of Sp3 and ZBP-89 down-regulate, while over-expression of NF-Y up-regulates SOX18 promoter activity in HeLa cells
2. NFYB (Nuclear transcription factor Y subunit beta) increases the expression of SOX18 by transcriptional regulation (indirect).
  Evidence (PMID 18496767; Homo sapiens, HeLa cell): co-transfection experiments revealed that over-expression of Sp3 and ZBP-89 down-regulate, while over-expression of NF-Y up-regulates SOX18 promoter activity in HeLa cells
3. NFYC (Nuclear transcription factor Y subunit gamma) increases the expression of SOX18 by transcriptional regulation (indirect).
  Evidence (PMID 18496767; Homo sapiens, HeLa cell): co-transfection experiments revealed that over-expression of Sp3 and ZBP-89 down-regulate, while over-expression of NF-Y up-regulates SOX18 promoter activity in HeLa cells
4. SP3 (Transcription factor Sp3) represses the expression of SOX18 by transcriptional regulation (indirect).
  Evidence (PMID 18496767; Homo sapiens, HeLa cell): co-transfection experiments revealed that over-expression of Sp3 and ZBP-89 down-regulate, while over-expression of NF-Y up-regulates SOX18 promoter activity in HeLa cells
5. ZNF148 (Zinc finger protein 148) represses the expression of SOX18 by transcriptional regulation (indirect).
  Evidence (PMID 18496767; Homo sapiens, HeLa cell): co-transfection experiments revealed that over-expression of Sp3 and ZBP-89 down-regulate, while over-expression of NF-Y up-regulates SOX18 promoter activity in HeLa cells